FER1L4 (Homo sapiens): relations recorded in Comparative Toxicogenomics Database
This database curates links between chemicals and genes. Its gene-to-gene pairs are inferred by rule, often only because both genes are linked to the same chemical, so the cited papers may not show a direct effect.

FER1L4 has its expression controlled by INS [PMID 28628672].
FER1L4 has its state changed by AQP7 [PMID 11972053, 32406909]; AQP9 [PMID 11972053, 19341753, 32406909]; AS3MT [PMID 28537708, 32406909]; CTSL [PMID 23968587, 32406909]; GSTO1 [PMID 16930657, 32406909]; PNP [PMID 12928150, 19248796, 32406909]; SLCO1B1 [PMID 16479312, 32406909].
FER1L4 is affected by 3-isobutyl-1-methyl-7H-xanthine [PMID 28628672]; 4,4'-sulfonyldiphenol [PMID 27685785]; Aflatoxin B2 alpha [PMID 30157460]; CGP 52608 [PMID 28238834]; aflatoxin B1 [PMID 30157460]; all-trans-retinoic acid [PMID 23724009]; aristolochic acid A [PMID 33212167]; arsenite(3-) [PMID 32406909]; benzo[a]pyrene [PMID 27901495]; bisphenol A [PMID 28628672]; butanal [PMID 26079696]; clothianidin [PMID 29044138]; dexamethasone [PMID 25047013, 28628672]; entinostat [PMID 27188386]; folic acid [PMID 21867686]; hydrogen peroxide [PMID 20044591]; indometacin [PMID 28628672]; pentanal [PMID 26079696]; pinostrobin [PMID 37164308]; silicon dioxide [PMID 25895662]; thimerosal [PMID 27188386]; triclosan [PMID 30510588]; tris(2-butoxyethyl) phosphate [PMID 29024780].
FER1L4 is in a complex with G3BP1; RORA.